# Putative peptide ABC transporter
Organism: Escherichia coli K-12
Complex Portal accession: CPX-4422
Also called: SapABCDF complex
Assembly: Heteropentamer

ATP-binding cassette (ABC) transporter of unknown ligand specificity from the subgroup of peptide-uptake transporters. Member of the ATP-binding cassette (ABC) superfamily of transporters, prokaryote-type (PK-type) subfamily.

Properties: ATP-binding cassette (ABC) transporters are integral membrane proteins that actively transport molecules across the lipid membrane against a concentration gradient, using the energy derived from the hydrolysis of ATP. ABC transporters are composed of two transmembrane domains (TMDs) which are the integral membrane proteins and two nucleotide binding domain (NBDs) proteins associated with the TMDs on one side of the membrane. The TMDs form the transport channel and consist of several membrane-spanning alpha-helices. The NBDs bind and hydrolyse ATP. ATP binding induces conformational changes in the NBDs, forcing them into closer contact and forming the characteristic nucleotide sandwich dimer. This then causes a conformational change in the TMDs which results in the opening of the transport channel. The PK-type ABC transporters are importers that require additional periplasmic binding proteins to recruit substrates from the extracellular space and deliver them to the core transporter. Typically each component in PK-type ABC transporters is a separate protein, arising from an individual gene in an operon coding for the complete transporter.

Gene Ontology: ATPase-coupled transmembrane transporter activity (GO:0042626); ATP-binding cassette (ABC) transporter complex, substrate-binding subunit-containing (GO:0055052); peptide transport (GO:0015833); ATP binding (GO:0005524); membrane (GO:0016020); peptide binding (GO:0042277)

Components:
- sapD (Putrescine export system ATP-binding protein SapD, UniProt P0AAH4), 1 copy
- sapF (Putrescine export system ATP-binding protein SapF, UniProt P0AAH8), 1 copy
- sapB (Putrescine export system permease protein SapB, UniProt P0AGH3), 1 copy
- sapC (Putrescine export system permease protein SapC, UniProt P0AGH5), 1 copy
- sapA (Probable ABC transporter periplasmic-binding protein SapA, UniProt Q47622), 1 copy

Ligands: Peptide (CHEBI:16670)
EC: 3.6.3
Evidence: biological system reconstruction evidence based on inference from background scientific knowledge used in manual assertion (ECO:0005547)
References: PMID 18634750